Pathway: pyridoxal 5'-phosphate biosynthesis
Organism: Staphylococcus aureus (strain Mu50 / ATCC 700699)

Class: Cofactor biosynthesis

Member: Pyridoxal 5'-phosphate synthase subunit PdxS, gene pdxS (SAV0519), UniProt P60797, EC 4.3.3.6
  aldehydo-D-ribose 5-phosphate + D-glyceraldehyde 3-phosphate + L-glutamine = pyridoxal 5'-phosphate + L-glutamate + phosphate + 3 H2O + H(+) [RHEA:31507]
  Function: Catalyzes the formation of pyridoxal 5'-phosphate from ribose 5-phosphate (RBP), glyceraldehyde 3-phosphate (G3P) and ammonia. The ammonia is provided by the PdxT subunit. Can also use ribulose 5-phosphate and dihydroxyacetone phosphate as substrates, resulting from enzyme-catalyzed isomerization of RBP and G3P, respectively.
  Evidence for the pathway: by sequence model
Member: Pyridoxal 5'-phosphate synthase subunit PdxT, gene pdxT (SAV0520), UniProt Q99W83, EC 4.3.3.6, 3.5.1.2
  aldehydo-D-ribose 5-phosphate + D-glyceraldehyde 3-phosphate + L-glutamine = pyridoxal 5'-phosphate + L-glutamate + phosphate + 3 H2O + H(+) [RHEA:31507]
  L-glutamine + H2O = L-glutamate + NH4(+) [RHEA:15889]
  Function: Catalyzes the hydrolysis of glutamine to glutamate and ammonia as part of the biosynthesis of pyridoxal 5'-phosphate. The resulting ammonia molecule is channeled to the active site of PdxS.
  Evidence for the pathway: by sequence model
